Reaction: O2 + Reduced acceptor + Progesterone <-> H2O + Acceptor + 11alpha-Hydroxyprogesterone (SABIO-RK)
Pathways: Steroid hormone biosynthesis
KEGG Reaction: R02214